SynGO synapse annotation of Srcin1
GO-CAM causal activity model. Organism: Mus musculus.
Rationale: [Fig.4: "Presynaptic β-Catenin Is Sufficient to Promote Excitatory Synaptic Transmission and Spinogenesis" Fig.6: "Enhanced β-Catenin Expression Induces Enlargement of Synaptophysin Puncta In Vivo" Fig.7: "The Cadherin/Catenin Complex Regulates Release Probability"] Fig.8: "The Cadherin/Catenin Complex Functions through p140Cap" Note: - Fig.5 "The Effect of β-Catenin Depends on Its Cell Adhesion, but Not Its Transcriptional Function" - Conclusion: beta-catenin regulates organization of the presynapse via p140Cap.. Experimental description: - "The full-length p140Cap (gene name: SRCIN1) was obtained from P14 mouse cortical cDNA ..." - "Acute slices were prepared in a sucrose-based cutting solution. Briefly, mice were deeply ..."

Annotated activities:
1. activity of Srcin1 [PMID 28641114]
   part of: regulation of synapse assembly (occurs in glutamatergic synapse (part of neocortex)) [PMID 28641114]

Gene products: Srcin1